Caption: α9nAChR involved signal pathway in breast cancer. The three abundant α subunits expressed in breast tissue are able to form one homopentameric nAChR (α9nAChR) and two possible heteropentameric structures (α9α10-, α9α5-) of nAChRs. NNK and nicotine with estrogen stimulation can activate downstream transcription factors, AP1 and VDR through the PI3K/Akt and MAPK signaling pathways. The activation of AP1 and VDR transcription factors has been known by association with various cancer phenotypes including cell proliferation and migration. Binding of these transcription factors on the promoter region of α9-nAChR leads to a strong positive feedback loop
Paper: The Role of Nitrosamine (NNK) in Breast Cancer Carcinogenesis. Nomundelger Gankhuyag, et al. J Mammary Gland Biol Neoplasia. 2017;22(3):159-170. PMC5579148, Fig. 2
Pathway figure: A9nAChR involved signal pathway in breast cancer
